Tobramycin Action Pathway (new) (SMP0126743, PW128347)

Organism: Homo sapiens
Category: Metabolite Pathway / Drug Action

Summary
Tobramycin is an antibiotic that is commonly used to treat bacterial infections such as cystic fibrosis-associated bacterial, lower respiratory tract, urinary tract, eye, skin, and bone infections. This drug is a part of the aminoglycoside antibiotics family. It can be administered via inhalation, injection (intravenously or intramuscular), or even via topical cream. Tobramycin acts by binding to bacterial membranes causing displacement of divalent cations and increasing membrane permeability allowing entry into the bacterial cell. Once inside the bacterial cell, tobramycin then targets the bacterial 30S ribosome and binds to it, halting protein synthesis. It binds to the site where the normal base pairing of codon and anti-codon takes place as well as adding amino acids to the growing polypeptide chain, with this blocked it leads to termination of the chain and production of non-functional proteins. The adverse effects of tobramycin are not well known therefore if a patient is experiencing overdose hemodialysis should be performed to clear the excess of tobramycin as they are at risk of nephrotoxicity, ototoxicity, neuromuscular blockade, respiratory paralysis, and/or respiratory failure.

Compounds and other labels in the diagram
Bacterial Ribosome; Protein; Tobramycin

References
PMID 29126136, PMID 30447062, PMID 25645838